Caption: Schematic description of the apoptotic pathway in PC3 cells treated with DIM. Exposure of PC3 cells to DIM triggers the release of cytochrome c from the mitochondria. As a result, initiator caspase 9 is cleaved and activated, and cleaves and activates the effector caspases 3 and 6. These caspases cleave vital cell proteins such as PARP and cause the typical morphological and biochemical characteristics of apoptosis in these cells.
Paper: Induction of apoptosis in human prostate cancer cell line, PC3, by 3,3′-diindolylmethane through the mitochondrial pathway. M Nachshon-Kedmi, et al. Br J Cancer. 2004 Oct 4;91(7):1358-1363. PMC2409910, F5
Pathway figure: Schematic description of the apoptotic pathway in PC3 cells treated with DIM
